# Scg3, secretogranin III (Rattus norvegicus)

Lipid-related gene in the LIPID MAPS Proteome Database (LMP012875). Gene ID 116635. UniProt P47868.

Synonyms: SgIII;
Map Location: 8q24
Summary: component of intracellular dense core vesicles [RGD, Feb 2006]
GO component: cytoplasmic vesicle (TAS); extracellular region (IEA); membrane (IEA)
Domains: Secretogranin III